Organism: Homo sapiens
Source: OmniPath curated lncRNA targets

Targets, direction not stated (16):
- AKT1 (AKT serine/threonine kinase 1): ncRDeathDB; PMID 25613518
- CDKN1A (cyclin dependent kinase inhibitor 1A): ncRDeathDB; PMID 24155936, 25547435
- CREBBP (CREB binding lysine acetyltransferase): ncRDeathDB; PMID 23375982
- EP300 (EP300 lysine acetyltransferase): ncRDeathDB; PMID 23375982
- ESR1 (estrogen receptor 1): ncRDeathDB; PMID 23375982
- EZH2 (enhancer of zeste 2 polycomb repressive complex 2 subunit): LncRNADisease, lncrnadb, ncRDeathDB; PMID 19015002, 21123648, 21936910, 17604720, 22614017
- HOXA5 (homeobox A5): ncRDeathDB; PMID 24103700
- HOXD1 (homeobox D1): LncRNADisease; PMID 20951849
- KDM1A (lysine demethylase 1A): LncRNADisease, lncrnadb; PMID 20616235, 21256239, 21496640
- KMT2A (lysine methyltransferase 2A): ncRDeathDB; PMID 23375982
- KMT2C (lysine methyltransferase 2C): ncRDeathDB; PMID 23375982
- PTEN (phosphatase and tensin homolog): ncRDeathDB; PMID 23141928
- RBM38 (RNA binding motif protein 38): ncRDeathDB; PMID 24663081
- REST (RE1 silencing transcription factor): LncRNADisease; PMID 21256239
- SUZ12 (SUZ12 polycomb repressive complex 2 subunit): LncRNADisease; PMID 19015002
- TNF (tumor necrosis factor): ncRDeathDB; PMID 21327457

lncRNA: HOTAIR (HOX transcript antisense RNA)
